Thiamine diphosphate biosynthesis in Methanoregula boonei (strain DSM 21154 / JCM 14090 / 6A8)

Class: Cofactor biosynthesis

Member: Phosphomethylpyrimidine synthase, gene thiC (Mboo_1595), UniProt A7I8Q1, EC 4.1.99.17
  5-amino-1-(5-phospho-beta-D-ribosyl)imidazole + S-adenosyl-L-methionine = 4-amino-2-methyl-5-(phosphooxymethyl)pyrimidine + CO + 5'-deoxyadenosine + formate + L-methionine + 3 H(+) [RHEA:24840]
  Cofactors: [4Fe-4S] cluster
  Evidence for the pathway: by sequence model

Sub-pathway: 4-methyl-5-(2-phosphoethyl)-thiazole from 5-(2-hydroxyethyl)-4-methylthiazole
Step 1 of 1: Hydroxyethylthiazole kinase, gene thiM (Mboo_2055), UniProt A7IA08, EC 2.7.1.50
  5-(2-hydroxyethyl)-4-methylthiazole + ATP = 4-methyl-5-(2-phosphooxyethyl)-thiazole + ADP + H(+) [RHEA:24212]
  Cofactors: Mg(2+)
  Evidence for the pathway: by sequence model

Sub-pathway: thiamine phosphate from 4-amino-2-methyl-5-diphosphomethylpyrimidine and 4-methyl-5-(2-phosphoethyl)-thiazole
Step 1 of 1: Thiamine-phosphate synthase, gene thiE (Mboo_2056), UniProt A7IA09, EC 2.5.1.3
  2-[(2R,5Z)-2-carboxy-4-methylthiazol-5(2H)-ylidene]ethyl phosphate + 4-amino-2-methyl-5-(diphosphooxymethyl)pyrimidine + 2 H(+) = thiamine phosphate + CO2 + diphosphate [RHEA:47844]
  2-(2-carboxy-4-methylthiazol-5-yl)ethyl phosphate + 4-amino-2-methyl-5-(diphosphooxymethyl)pyrimidine + 2 H(+) = thiamine phosphate + CO2 + diphosphate [RHEA:47848]
  4-methyl-5-(2-phosphooxyethyl)-thiazole + 4-amino-2-methyl-5-(diphosphooxymethyl)pyrimidine + H(+) = thiamine phosphate + diphosphate [RHEA:22328]
  Cofactors: Mg(2+)
  Evidence for the pathway: by sequence model
